L-valine biosynthesis in Haemophilus influenzae (strain PittEE)

Class: Amino-acid biosynthesis

Sub-pathway: L-valine from pyruvate
Step 2 of 4: Ketol-acid reductoisomerase (NADP(+)), gene ilvC (CGSHiEE_08680), UniProt A5UE34, EC 1.1.1.86
  (2R)-2,3-dihydroxy-3-methylbutanoate + NADP(+) = (2S)-2-acetolactate + NADPH + H(+) [RHEA:22068]
  (2R,3R)-2,3-dihydroxy-3-methylpentanoate + NADP(+) = (S)-2-ethyl-2-hydroxy-3-oxobutanoate + NADPH + H(+) [RHEA:13493]
  Cofactors: Mg(2+)
  Function: Involved in the biosynthesis of branched-chain amino acids (BCAA). Catalyzes an alkyl-migration followed by a ketol-acid reduction of (S)-2-acetolactate (S2AL) to yield (R)-2,3-dihydroxy-isovalerate. In the isomerase reaction, S2AL is rearranged via a Mg-dependent methyl migration to produce 3-hydroxy-3-methyl-2-ketobutyrate (HMKB). In the reductase reaction, this 2-ketoacid undergoes a metal-dependent reduction by NADPH to yield (R)-2,3-dihydroxy-isovalerate.
  Evidence for the pathway: by sequence model
Step 3 of 4: Dihydroxy-acid dehydratase, gene ilvD (CGSHiEE_08425), UniProt A5UDY7, EC 4.2.1.9
  (2R)-2,3-dihydroxy-3-methylbutanoate => 3-methyl-2-oxobutanoate + H2O [RHEA:24809]
  (2R,3R)-2,3-dihydroxy-3-methylpentanoate => (S)-3-methyl-2-oxopentanoate + H2O [RHEA:27694]
  Cofactors: [2Fe-2S] cluster, Mg(2+)
  Function: Functions in the biosynthesis of branched-chain amino acids. Catalyzes the dehydration of (2R,3R)-2,3-dihydroxy-3-methylpentanoate (2,3-dihydroxy-3-methylvalerate) into 2-oxo-3-methylpentanoate (2-oxo-3-methylvalerate) and of (2R)-2,3-dihydroxy-3-methylbutanoate (2,3-dihydroxyisovalerate) into 2-oxo-3-methylbutanoate (2-oxoisovalerate), the penultimate precursor to L-isoleucine and L-valine, respectively.
  Evidence for the pathway: by sequence model
